Curated chemical-gene interactions, Comparative Toxicogenomics Database
Organism: Rattus norvegicus

Effects on cell and tissue processes:
- Halothane inhibits the reaction [the compound results in increased vasoconstriction], in Aorta (PMID 8001219)
- Isoflurane inhibits the reaction [the compound results in increased vasoconstriction], in Aorta (PMID 8001219)
- Nitroprusside inhibits the reaction [the compound results in increased vasoconstriction], in Aorta (PMID 8001219)
- the compound results in increased vasoconstriction, in Aorta (PMID 8001219)

Compound: STA 2 (MeSH C037866)
